Receptor: TFRC
Organism: Homo sapiens
Protein name: Transferrin receptor protein 1

Ligands in cell-cell communication lists:
- TF (Serotransferrin): listed by Baccin 2019 (via LIANA), CellPhoneDB v5, CellTalkDB, Cellinker (via LIANA), ConnectomeDB2025, HPMR (via LIANA), LIANA consensus, LRdb, NicheNet v1, NicheNet v2, OmniPath ligrecextra, Ramilowski 2015, connectomeDB2020, iTALK; Signaling by Transferrin; ligand-receptor; secreted ligand; literature supported; stimulation; PMID 16354665, 6270680, 12210842, 6268632, 15056661, 21788477, 29302006, 11027676, 29950717, 20404192, 14691533, 9546397, 16271884, 14980223, 17145710
- LTF (Lactotransferrin): listed by CellTalkDB, EMBRACE (via LIANA), LRdb, NicheNet v2, OmniPath ligrecextra, Ramilowski 2015, iTALK; putative; PMID 32196115
- B2M (Beta-2-microglobulin): listed by CellTalkDB, EMBRACE (via LIANA), LRdb, OmniPath ligrecextra, Ramilowski 2015, iTALK; putative; PMID 32196115, 20133674, 17145710, 10638746
- MELTF (Melanotransferrin): listed by CellTalkDB, LIANA consensus, NicheNet v2, OmniPath ligrecextra; PMID 12688510
- MFI2: listed by LRdb, Ramilowski 2015, iTALK; putative
- TNFSF13B (Tumor necrosis factor ligand superfamily member 13B): listed by CellPhoneDB (via LIANA), CellTalkDB, LIANA consensus; PMID 32103204
- APOB (Apolipoprotein B-100): listed by NicheNet v1; predicted
- AVP (Vasopressin-neurophysin 2-copeptin): listed by NicheNet v1; predicted
- CLSTN1 (Calsyntenin-1): listed by NicheNet v1; predicted
- DLK1 (Protein delta homolog 1): listed by NicheNet v1; predicted
- EGF (Pro-epidermal growth factor): listed by NicheNet v1; predicted
- FN1 (Fibronectin): listed by NicheNet v1; predicted
- GPI (Glucose-6-phosphate isomerase): listed by Qiao 2014
- HFE (Hereditary hemochromatosis protein): listed by CellPhoneDB v5; ligand-receptor
- ITGA4 (Integrin alpha-4): listed by NicheNet v1; predicted
- Iron: listed by MEBOCOST; metabolite receptor; PMID 21326867, 27773819, 22237814, 31401526, 23115478, 24890018, 33393230, 18603562, 25550467, 33693820, 23416069, 30076742, 32672503, 34389031, 34386079
- LGALS3 (Galectin-3): listed by NicheNet v1; predicted
- VCAM1 (Vascular cell adhesion protein 1): listed by NicheNet v1; predicted
- WNT5A (Protein Wnt-5a): listed by NicheNet v1; predicted